Chorismate biosynthesis in Burkholderia ambifaria (strain MC40-6)

Class: Metabolic intermediate biosynthesis

Sub-pathway: chorismate from D-erythrose 4-phosphate and phosphoenolpyruvate
Step 2 of 7: 3-dehydroquinate synthase, gene aroB (BamMC406_0321), UniProt B1YRS4, EC 4.2.3.4
  7-phospho-2-dehydro-3-deoxy-D-arabino-heptonate = 3-dehydroquinate + phosphate [RHEA:21968]
  Cofactors: Co(2+), Zn(2+), NAD(+)
  Location: Cytoplasm
  Function: Catalyzes the conversion of 3-deoxy-D-arabino-heptulosonate 7-phosphate (DAHP) to dehydroquinate (DHQ).
  Evidence for the pathway: by sequence model
Step 6 of 7: 3-phosphoshikimate 1-carboxyvinyltransferase, gene aroA (BamMC406_0925), UniProt B1YV33, EC 2.5.1.19
  3-phosphoshikimate + phosphoenolpyruvate => 5-O-(1-carboxyvinyl)-3-phosphoshikimate + phosphate [RHEA:21256]
  Location: Cytoplasm
  Function: Catalyzes the transfer of the enolpyruvyl moiety of phosphoenolpyruvate (PEP) to the 5-hydroxyl of shikimate-3-phosphate (S3P) to produce enolpyruvyl shikimate-3-phosphate and inorganic phosphate.
  Evidence for the pathway: by sequence model
Step 7 of 7: Chorismate synthase, gene aroC (BamMC406_1381), UniProt B1YNZ5, EC 4.2.3.5
  5-O-(1-carboxyvinyl)-3-phosphoshikimate = chorismate + phosphate [RHEA:21020]
  Cofactors: FMNH2
  Evidence for the pathway: by sequence model
